Terizidone Drug Metabolism (SMP0130667, PW132335)

Organism: Homo sapiens
Category: Metabolite Pathway / Metabolic

Description
Terizidone is a drug that is not metabolized by the human body as determined by current research and biotransformer analysis. Terizidone passes through the liver and is then excreted from the body mainly through the kidney.

Proteins
Solute carrier organic anion transporter family member 1B1 (SLCO1B1, Q9Y6L6)

Compounds and other labels in the diagram
Liver

References
PMID 29126136, PMID 10358072, PMID 10601278, PMID 10644574